CCDC8 (coiled-coil domain containing 8)
Signalling relations curated in SPIKE. Organism: Homo sapiens.

- Upstream: ATM regulates (effect not stated) CCDC8 by phosphorylation [Matsuoka 2007, PMID 17525332]